Complex: ncBAF complex
Species: Homo sapiens
Database: CORUM
Description: The megadalton-sized mammalian SWI/SNF (mSWI/SNF, or BAF) family of adenosine triphosphate (ATP)–dependent chromatin remodeling complexes contains multiple histone recognition domains (readers) and generally sequence-non-specific DNA binding domains and thus has the potential for combinatorial readout of diverse epigenetic modifications and nucleosomal features. The ncBAF complex has a mass of 0.87 MDa. All BAF complexes contain an ATPase subunit, either SMARCA4 (BRG1) or SMARCA2 (BRM), that catalyzes the hydrolysis of ATP. In this entry, we used SMARCA2.
Synonyms: non-canonical BAF complex
Functions: chromatin remodeling; regulation of DNA-templated transcription; nBAF complex
Cell line: HEK293 cells
Purification: coimmunoprecipitation; cosedimentation through density gradient
Reference: PMID 1234567

Subunits (10):
- ACTB (actin beta): Actin, cytoplasmic 1
- BCL7A (BAF chromatin remodeling complex subunit BCL7A): B-cell CLL/lymphoma 7 protein family member A
- BICRAL (BICRA like chromatin remodeling complex associated protein): BRD4-interacting chromatin-remodeling complex-associated protein-like
- BCL7C (BAF chromatin remodeling complex subunit BCL7C): B-cell CLL/lymphoma 7 protein family member C
- SS18 (SS18 subunit of BAF chromatin remodeling complex): Protein SSXT
- SMARCD1 (SWI/SNF related BAF chromatin remodeling complex subunit D1): SWI/SNF-related matrix-associated actin-dependent regulator of chromatin subfamily D member 1
- ACTL6A (actin like 6A): Actin-like protein 6A
- SMARCA2 (SWI/SNF related BAF chromatin remodeling complex subunit ATPase 2): Probable global transcription activator SNF2L2
- BRD9 (bromodomain containing 9): Bromodomain-containing protein 9
- SMARCC1 (SWI/SNF related BAF chromatin remodeling complex subunit C1): SWI/SNF complex subunit SMARCC1
